MNXR171273: geranylgeranyl-diphosphate diphosphate-lyase (cyclizing, hydropyrene-forming)

Reaction: diphosphate (MNXM11) + hydropyrene (MNXM746760) = (2E,6E,10E)-geranylgeranyl diphosphate (MNXM728266)
Mass and charge balanced.
EC numbers: 4.2.3.201 (hydropyrene synthase)

The same reaction in each source database:
- KEGG R12363 (geranylgeranyl-diphosphate diphosphate-lyase (cyclizing, hydropyrene-forming)): Geranylgeranyl diphosphate <=> Hydropyrene + Diphosphate
- MetaCyc RXN-20046: geranylgeranyl diphosphate => hydropyrene + diphosphate
- Rhea 59224: (2E,6E,10E)-geranylgeranyl diphosphate = hydropyrene + diphosphate
